Pathway figure: Key Player in Cardiac Hypertrophy, Emphasizing the Role of Toll-Like Receptor 4
Paper: Key Player in Cardiac Hypertrophy, Emphasizing the Role of Toll-Like Receptor 4. Zheng Xiao, et al. Front Cardiovasc Med. 2020;7:579036. PMC7725871, F3
Possible Homo sapiens genes, matched automatically to the figure's text: CCL2, ICAM1, IL18, TNF, IL6

Caption: After cardiomyocytes are subjected to pathogenic stimulation, the TLR4 signaling pathway is activated to promote the secretion of chemokines and DAMPs, in which the upregulated expression of MCP-1 and ICAM-1 mediates the migration of macrophages and T cells from the circulation to the heart. Immune cells infiltrating the heart release inflammatory cytokines such as TNF-α, IL-1β, and IL-6, which promote the development of cardiac hypertrophy. Meanwhile, resident macrophages and fibroblasts are also activated by DAMPs and release inflammatory cytokines in the early stage of inflammation. As the inflammation enters the late stage, cardiac fibroblasts differentiate into cardiac myofibroblasts, mediating cardiac repair and fibrosis. Importantly, cardiac fibroblasts and immune cells communicate with each other to regulate pro-inflammatory and pro-fibrotic effects. Abbreviations: TLR4, Toll-like receptor 4; DAMPs, Damaged associated molecular patterns; MCP-1, Monocyte chemoattractant protein-1; ICAM-1, Intercellular adhesion molecule-1; TNF-α, Tumor necrosis factor-α; IL-1β, Interleukin-1β; IL-6, Interleukin-6.
